Pathway figure: Interferon receptors and signalling
Paper: Interferon pathway in SLE: one key to unlocking the mystery of the disease. Lars Rönnblom, et al. Lupus Sci Med. 2019;6(1):e000270. PMC6703304, Figure 1
Text mining of the figure suggests these Homo sapiens genes: IFNK, IFNE, IFNG, IFNAR1, IFNAR2, IFNGR1, IFNGR2, JAK1, TYK2, JAK2, STAT1, STAT2

Caption: Interferon receptors and signalling. The interferons are classified into three types, which bind to distinct receptors. This induces activation of overlapping pathways resulting in expression of different genes. GAS, interferon-gamma activated sequence; IFN, interferon; IFNAR, interferon alpha receptor; IFNGR, interferon gamma receptor; IFN-λR1, interferon lambda receptor 1; IL-10Rβ, interleukin-10 receptor β; IRF, interferon regulatory factor; ISGF3, interferon-stimulated gene factor 3; ISRE, interferon-stimulated response elements; JAK, Janus kinase; STAT, signal transducer and activator of transcription; TYK2, tyrosine kinase 2.
